Causal activity model. Organism: Homo sapiens.

1. signaling receptor activity, enabled by TLR4 [PMID 16751103]
   input: TIRAP [PMID 16751103]
   occurs in: plasma membrane [PMID 12055629]
   part of: toll-like receptor 4 signaling pathway [PMID 10196138]
   small-molecule activator (+): lipopolysaccharide
   directly positively regulates (+) step 2 (TIRAP molecular adaptor activity)
2. molecular adaptor activity, enabled by TIRAP [PMID 16751103]
   input: MYD88 [PMID 16751103]
   occurs in: plasma membrane [PMID 16751103]
   part of: toll-like receptor 4 signaling pathway [PMID 16751103]
   directly positively regulates (+) step 3 (MYD88 molecular adaptor activity)
3. molecular adaptor activity, enabled by MYD88 [PMID 16751103]
   input: IRAK4 [PMID 19592493]
   occurs in: plasma membrane [PMID 16751103]
   part of: toll-like receptor 4 signaling pathway [PMID 16751103]
   directly positively regulates (+) step 4 (IRAK4 protein serine/threonine kinase activity)
4. protein serine/threonine kinase activity, enabled by IRAK4 [GO_REF:0000033]
   input: IRAK2 [PMID 11960013]
   occurs in: cytoplasm [PMID 20485341]
   part of: toll-like receptor 4 signaling pathway [PMID 35977521]
   directly positively regulates (+) step 5 (IRAK2 molecular adaptor activity)
5. molecular adaptor activity, enabled by IRAK2 [PMID 17878161]
   input: TRAF6 [PMID 33799071]
   occurs in: cytoplasm [PMID 17878161]
   part of: toll-like receptor 4 signaling pathway [PMID 17878161]
   directly positively regulates (+) step 6 (TRAF6 ubiquitin protein ligase activity)
6. ubiquitin protein ligase activity, enabled by TRAF6 [PMID 33799071]
   input: BECN1 [PMID 20501938]
   occurs in: cytoplasm [PMID 22851693]
   part of: cytoplasmic pattern recognition receptor signaling pathway [PMID 20501938]
   directly positively regulates (+) step 7 (BECN1 molecular adaptor activity) [PMID 33799071]
7. molecular adaptor activity, enabled by BECN1 [PMID 34796041]
   input: PIK3C3 [PMID 34796041]
   occurs in: cytoplasm [PMID 22498477]
   part of: cytoplasmic pattern recognition receptor signaling pathway [PMID 34796041]
   directly positively regulates (+) step 8 (PIK3C3 phosphatidylinositol kinase activity) [PMID 34796041]
8. phosphatidylinositol kinase activity, enabled by PIK3C3 [PMID 7628435]
   occurs in: cytoplasm [GO_REF:0000033]
   part of: autophagosome assembly [PMID 33637724]

Gene products: BECN1, IRAK2, IRAK4, MYD88, PIK3C3, TIRAP, TLR4, TRAF6

Model: MYD88-dependent TLR4 signaling pathway leading to autophagy activation (Human)